Reaction: (1S,2S,4R)-endo-fenchol + NADP(+) = H(+) + NADPH + (1R,4S)-fenchone
Mass and charge balanced.
Compounds:
- (1S,2S,4R)-endo-fenchol (MNXM1371317; chebi:15405), C10H18O, charge 0, SMILES CC1(C)[C@@H]2CC[C@@](C)(C2)[C@@H]1O
- NADP(+) (MNXM5; chebi:58349), C21H25N7O17P3, charge -3, SMILES NC(=O)C1=CC=C[N+]([C@@H]2O[C@H](COP(=O)([O-])OP(=O)([O-])OC[C@H]3O[C@@H](N4C=NC5=C4N=CN=C5N)[C@H](OP(=O)([O-])[O-])[C@@H]3O)[C@@H](O)[C@H]2O)=C1
- H(+) (MNXM1; mnx:PROTON), H, charge 1, SMILES [H+]
- NADPH (MNXM738702; chebi:57783), C21H26N7O17P3, charge -4, SMILES NC(=O)C1=CN([C@@H]2O[C@H](COP(=O)([O-])OP(=O)([O-])OC[C@H]3O[C@@H](N4C=NC5=C4N=CN=C5N)[C@H](OP(=O)([O-])[O-])[C@@H]3O)[C@@H](O)[C@H]2O)C=CC1
- (1R,4S)-fenchone (MNXM7920; chebi:36612), C10H16O, charge 0, SMILES CC1(C)C(=O)[C@]2(C)CC[C@H]1C2

The same reaction in each source database:
- ModelSEED: NADP + Fenchyl alcohol = NADPH + H+ + D-fenchone

Names: (-)-endo-fenchol dehydrogenase; RXN-12955.c.metaexp.NADP_NADPH
EC numbers: 1.1.1.-
Source identifiers: ModelSEED rxn37172
MetaNetX MNXR182221
